superoxide dismutase (Mn) (Superoxide dismutase [Mn], sodA, UniProt P00448)

Organism: Escherichia coli K-12
EC: 1.15.1.1

Reactions catalysed
2 Superoxide + 2 Hydrogen Ion => Hydrogen peroxide + Oxygen

Function
Involved in superoxide dismutase activity. Destroys radicals which are normally produced within the cells and which are toxic to biological systems.